Curated chemical-gene interactions, Comparative Toxicogenomics Database (part 7 of 14)
Organism: Homo sapiens

- EREG mutant form inhibits the reaction [the compound results in increased expression of CYP1A1 mRNA] (PMID 23625689)
- ESR1 protein promotes the reaction [the compound results in increased expression of CYP1A1 mRNA] (PMID 19460354, 19574409)
- [Estradiol co-treated with the compound] promotes the reaction [ESR1 protein binds to CYP1A1 enhancer] (PMID 15837795)
- [Estradiol co-treated with the compound] results in increased expression of CYP1A1 mRNA (PMID 19619570)
- Estradiol inhibits the reaction [the compound results in increased activity of CYP1A1 protein] (PMID 10822009, 11281733, 11358810)
- Estradiol inhibits the reaction [the compound results in increased expression of CYP1A1 mRNA] (PMID 11358810, 15157572, 15837795)
- Estradiol promotes the reaction [the compound promotes the reaction [ESR1 protein binds to CYP1A1 promoter]] (PMID 16675542)
- Estradiol promotes the reaction [the compound promotes the reaction [SP1 protein binds to CYP1A1 promoter]] (PMID 16675542)
- Estradiol promotes the reaction [the compound results in increased expression of CYP1A1 mRNA] (PMID 19619570)
- Estradiol promotes the reaction [the compound results in increased expression of CYP1A1 protein] (PMID 19619570, 21185374)
- estragole inhibits the reaction [the compound results in increased expression of CYP1A1 mRNA] (PMID 29191726)
- Eugenol inhibits the reaction [the compound results in increased expression of CYP1A1 mRNA] (PMID 29191726)
- flavanone inhibits the reaction [the compound results in increased expression of CYP1A1 mRNA] (PMID 17090139)
- flavone inhibits the reaction [the compound results in increased expression of CYP1A1 mRNA] (PMID 17090139)
- flavone inhibits the reaction [the compound results in increased expression of CYP1A1 protein] (PMID 17090139)
- Flavonols inhibits the reaction [the compound results in increased expression of CYP1A1 mRNA] (PMID 17090139)
- Fulvestrant inhibits the reaction [the compound promotes the reaction [ESR1 protein binds to CYP1A1 promoter]] (PMID 19460354)
- Fulvestrant promotes the reaction [the compound results in increased expression of CYP1A1 mRNA] (PMID 28985473)
- galangin inhibits the reaction [the compound results in increased expression of CYP1A1 mRNA] (PMID 17090139)
- galangin inhibits the reaction [the compound results in increased expression of CYP1A1 protein] (PMID 17090139)
- geldanamycin inhibits the reaction [the compound results in increased expression of CYP1A1 mRNA] (PMID 20057149)
- Genistein inhibits the reaction [the compound results in increased expression of CYP1A1 mRNA] (PMID 10696073, 18451504, 20057149)
- Glyburide inhibits the reaction [the compound results in increased expression of CYP1A1 mRNA] (PMID 10799337)
- green tea extract AR25 inhibits the reaction [the compound results in increased expression of CYP1A1 mRNA] (PMID 11454723)
- GSTM1 protein affects the reaction [the compound results in increased expression of CYP1A1 mRNA] (PMID 7585625)
- Halogenated Diphenyl Ethers inhibits the reaction [the compound results in increased activity of CYP1A1 protein] (PMID 15456928)
- Harmaline inhibits the reaction [the compound results in increased expression of and results in increased activity of CYP1A1 protein] (PMID 22037238)
- Harmaline inhibits the reaction [the compound results in increased expression of CYP1A1 mRNA] (PMID 22037238)
- harmalol inhibits the reaction [the compound results in increased expression of and results in increased activity of CYP1A1 protein] (PMID 22037238)
- harmalol inhibits the reaction [the compound results in increased expression of CYP1A1 mRNA] (PMID 22037238)
- Harmine inhibits the reaction [the compound results in increased expression of CYP1A1 mRNA] (PMID 22001777)
- Harmine inhibits the reaction [the compound results in increased expression of CYP1A1 protein] (PMID 22001777)
- harmol inhibits the reaction [the compound results in increased expression of CYP1A1 mRNA] (PMID 22001777)
- harmol inhibits the reaction [the compound results in increased expression of CYP1A1 protein] (PMID 22001777)
- Hemin inhibits the reaction [Lead inhibits the reaction [the compound results in increased activity of CYP1A1 protein]] (PMID 22120038)
- Hemin inhibits the reaction [Mercuric Chloride inhibits the reaction [the compound results in increased activity of CYP1A1 protein]] (PMID 20837117)
- Hemin inhibits the reaction [sodium arsenite inhibits the reaction [the compound results in increased activity of CYP1A1 protein]] (PMID 20188822)
- Hemin promotes the reaction [the compound results in increased activity of CYP1A1 protein] (PMID 20188822)
- herbimycin inhibits the reaction [the compound results in increased expression of CYP1A1 mRNA] (PMID 20057149)
- hexabrominated diphenyl ether 153 inhibits the reaction [the compound results in increased activity of CYP1A1 protein] (PMID 15456928)
- hexachlorobutadiene inhibits the reaction [the compound results in increased activity of CYP1A1 protein] (PMID 18493746)
- HMOX1 mRNA affects the reaction [Mercuric Chloride inhibits the reaction [the compound results in increased activity of CYP1A1 protein]] (PMID 20837117)
- HMOX1 mutant form inhibits the reaction [Lead inhibits the reaction [the compound results in increased activity of CYP1A1 protein]] (PMID 22120038)
- HMOX1 protein affects the reaction [cobaltiprotoporphyrin inhibits the reaction [the compound results in increased activity of CYP1A1 protein]] (PMID 20188822)
- Hydralazine inhibits the reaction [the compound results in increased activity of CYP1A1 protein] (PMID 18493746)
- Hydrogen Peroxide inhibits the reaction [the compound results in increased expression of CYP1A1 mRNA] (PMID 9756946)
- Indigo Carmine inhibits the reaction [the compound results in increased activity of CYP1A1 protein] (PMID 18493746)
- indirubin inhibits the reaction [the compound results in increased activity of CYP1A1 protein] (PMID 18493746)
- Isoflavones analog inhibits the reaction [the compound results in increased expression of CYP1A1 mRNA] (PMID 22507882)
- isoliquiritigenin inhibits the reaction [the compound results in increased expression of CYP1A1 mRNA] (PMID 25110319)
- ITPKA mRNA affects the reaction [the compound results in increased activity of CYP1A1 protein] (PMID 21479225)
- kaempferol inhibits the reaction [the compound promotes the reaction [ESR1 protein binds to CYP1A1 enhancer]] (PMID 20846786)
- kaempferol inhibits the reaction [the compound results in increased expression of CYP1A1 mRNA] (PMID 10359656, 17012224, 20846786)
- kaempferol inhibits the reaction [the compound results in increased expression of CYP1A1 protein] (PMID 17012224)
- Ketoconazole inhibits the reaction [the compound results in increased activity of CYP1A1 protein] (PMID 18493746, 19070657)
- KN 93 inhibits the reaction [the compound results in increased activity of CYP1A1 protein] (PMID 18089838)
- KN 93 inhibits the reaction [the compound results in increased expression of CYP1A1 mRNA] (PMID 18089838)
- KN 93 inhibits the reaction [the compound results in increased expression of CYP1A1 protein] (PMID 18089838)
- Lead inhibits the reaction [the compound results in increased expression of and results in increased activity of CYP1A1 protein] (PMID 22120038)
- Lead inhibits the reaction [the compound results in increased expression of CYP1A1 mRNA] (PMID 22120038)
- lead nitrate inhibits the reaction [the compound results in increased expression of and results in increased activity of CYP1A1 protein] (PMID 17889500)
- licopyranocoumarin inhibits the reaction [the compound results in increased expression of CYP1A1 mRNA] (PMID 18451504)
- ligustilide inhibits the reaction [the compound results in increased expression of CYP1A1 mRNA] (PMID 29191726)
- Lipopolysaccharides promotes the reaction [the compound results in increased expression of CYP1A1 mRNA] (PMID 24302727, 27783115)
- LMNA protein promotes the reaction [the compound results in increased expression of CYP1A1 protein] (PMID 12761348)
- Luteolin inhibits the reaction [the compound results in increased expression of CYP1A1 mRNA] (PMID 16263508, 17090139)
- MACROD1 protein inhibits the reaction [TIPARP protein inhibits the reaction [the compound results in increased expression of CYP1A1 mRNA]] (PMID 25975270)
- Melphalan inhibits the reaction [the compound results in increased activity of CYP1A1 protein] (PMID 18493746)
- Mercuric Chloride inhibits the reaction [the compound results in increased expression of and results in increased activity of CYP1A1 protein] (PMID 17889500, 20837117)
- Mercuric Chloride inhibits the reaction [the compound results in increased expression of CYP1A1 mRNA] (PMID 20837117)
- Metformin inhibits the reaction [the compound results in increased expression of CYP1A1 protein] (PMID 25110054)
- Methylmercury Compounds inhibits the reaction [the compound results in increased activity of CYP1A1 protein] (PMID 23541843)
- Methyltestosterone inhibits the reaction [the compound results in increased activity of CYP1A1 protein] (PMID 18493746)
- monomethylarsonic acid promotes the reaction [the compound results in increased expression of and results in increased activity of CYP1A1 protein] (PMID 24161444)
- monomethylarsonic acid promotes the reaction [the compound results in increased expression of CYP1A1 mRNA] (PMID 24161444)
- monomethylarsonous acid inhibits the reaction [the compound results in increased expression of and results in increased activity of CYP1A1 protein] (PMID 28189647)
- monomethylarsonous acid inhibits the reaction [the compound results in increased expression of CYP1A1 mRNA] (PMID 28189647)
- monomethylmonothioarsonic acid inhibits the reaction [the compound results in increased expression of CYP1A1 mRNA] (PMID 36893905)
- monomethylmonothioarsonic acid inhibits the reaction [the compound results in increased expression of CYP1A1 protein] (PMID 36893905)
- Mycophenolic Acid affects the reaction [the compound results in increased expression of CYP1A1 mRNA] (PMID 25929522)
- Mycophenolic Acid promotes the reaction [the compound results in increased expression of CYP1A1 mRNA] (PMID 25929522)
- N-(2-(3H-indol-3-yl)ethyl)-9-isopropyl-2-(5-methyl-3-pyridyl)purin-6-amine inhibits the reaction [the compound results in increased expression of CYP1A1 mRNA] (PMID 21493753, 30203000)
- naringenin inhibits the reaction [the compound results in increased expression of CYP1A1 mRNA] (PMID 11454723)
- NCOA1 protein promotes the reaction [the compound results in increased expression of CYP1A1 mRNA] (PMID 12024042)
- NCOA2 protein affects the reaction [the compound results in increased expression of CYP1A1 mRNA] (PMID 18842620)
- NCOA2 protein promotes the reaction [the compound results in increased expression of CYP1A1 mRNA] (PMID 12024042)
- NCOA3 protein promotes the reaction [the compound results in increased expression of CYP1A1 mRNA] (PMID 12024042)
- NCOR2 protein inhibits the reaction [the compound results in increased expression of CYP1A1 mRNA] (PMID 12139968)
- NCX 4040 inhibits the reaction [the compound results in increased expression of CYP1A1 mRNA] (PMID 19542225)
- NFE2L2 mRNA affects the reaction [the compound results in increased expression of CYP1A1 mRNA] (PMID 21843634)
- NFIC protein inhibits the reaction [Estradiol inhibits the reaction [the compound results in increased expression of CYP1A1 mRNA]] (PMID 9920887)
- Nitrofurantoin inhibits the reaction [the compound results in increased activity of CYP1A1 protein] (PMID 18493746)
- nobiletin inhibits the reaction [the compound results in increased expression of CYP1A1 mRNA] (PMID 20865247)
- Nocodazole inhibits the reaction [the compound results in increased activity of CYP1A1 protein] (PMID 16611024)
- Nocodazole inhibits the reaction [the compound results in increased expression of CYP1A1 mRNA] (PMID 16611024)
- Nocodazole inhibits the reaction [the compound results in increased expression of CYP1A1 protein] (PMID 16611024)
- Noscapine inhibits the reaction [the compound results in increased activity of CYP1A1 protein] (PMID 18493746)
- NR0B2 protein inhibits the reaction [the compound results in increased expression of CYP1A1 mRNA] (PMID 11368516)
- NR2F1 protein inhibits the reaction [the compound results in increased expression of CYP1A1 mRNA] (PMID 10620335)
- omeprazole sulfide inhibits the reaction [the compound results in increased expression of CYP1A1 mRNA] (PMID 16109480)
- Oxygen deficiency inhibits the reaction [the compound results in increased activity of CYP1A1 protein] (PMID 17599377)
- Oxygen deficiency inhibits the reaction [the compound results in increased expression of CYP1A1 mRNA] (PMID 19154183, 20610613)
- Oxygen deficiency inhibits the reaction [the compound results in increased expression of CYP1A1 protein] (PMID 17599377)
- Oxygen deficiency promotes the reaction [the compound results in increased expression of CYP1A1 mRNA] (PMID 33811995)
- Papaverine inhibits the reaction [the compound results in increased activity of CYP1A1 protein] (PMID 18493746)
- PD 150606 inhibits the reaction [the compound results in increased expression of CYP1A1 mRNA] (PMID 16891617)
- PDE2A protein inhibits the reaction [the compound results in increased expression of CYP1A1 mRNA] (PMID 17329248)
- PDGFA mutant form inhibits the reaction [the compound results in increased expression of CYP1A1 mRNA] (PMID 23625689)
- Perphenazine inhibits the reaction [the compound results in increased activity of CYP1A1 protein] (PMID 18493746)
- Phloretin inhibits the reaction [the compound results in increased activity of CYP1A1 protein] (PMID 17177569)
- Phloretin inhibits the reaction [the compound results in increased expression of CYP1A1 mRNA] (PMID 17177569)
- Phloretin inhibits the reaction [the compound results in increased expression of CYP1A1 protein] (PMID 17177569)
- piperine inhibits the reaction [the compound results in increased expression of CYP1A1 mRNA] (PMID 17012224)
- Plant Extracts inhibits the reaction [the compound results in increased activity of CYP1A1 protein] (PMID 17177569)
- Plant Extracts inhibits the reaction [the compound results in increased expression of CYP1A1 mRNA] (PMID 11064004, 17177569)
- Plant Extracts inhibits the reaction [the compound results in increased expression of CYP1A1 protein] (PMID 17177569)
- PNCK mRNA affects the reaction [the compound results in increased activity of CYP1A1 protein] (PMID 21479225)
- Polyphenols inhibits the reaction [the compound results in increased activity of CYP1A1 protein] (PMID 17177569)
- Polyphenols inhibits the reaction [the compound results in increased expression of CYP1A1 mRNA] (PMID 17177569)
- Polyphenols inhibits the reaction [the compound results in increased expression of CYP1A1 protein] (PMID 17177569)
- Progesterone inhibits the reaction [the compound results in increased activity of CYP1A1 protein] (PMID 11281733)
- propiconazole inhibits the reaction [the compound results in increased activity of CYP1A1 protein] (PMID 19070657)
- [Puromycin co-treated with the compound] results in increased expression of CYP1A1 mRNA (PMID 15385644)
- pyrazolanthrone inhibits the reaction [the compound results in increased expression of CYP1A1 mRNA] (PMID 17959153)
- [Quercetin co-treated with kaempferol co-treated with 3-methylquercetin co-treated with ginkgolide A co-treated with ginkgolide B co-treated with ginkgolide C co-treated with ginkgolide J co-treated with bilobalide] inhibits the reaction [the compound results in increased activity of CYP1A1 protein] (PMID 21329749)
- [Quercetin co-treated with kaempferol co-treated with 3-methylquercetin] inhibits the reaction [the compound results in increased activity of CYP1A1 protein] (PMID 21329749)
- Quercetin inhibits the reaction [the compound results in increased activity of CYP1A1 protein] (PMID 17177569)
- Quercetin inhibits the reaction [the compound results in increased expression of CYP1A1 mRNA] (PMID 17177569)
- Quercetin inhibits the reaction [the compound results in increased expression of CYP1A1 protein] (PMID 17177569)
- Quinidine inhibits the reaction [the compound results in increased activity of CYP1A1 protein] (PMID 18493746)
- Raloxifene Hydrochloride inhibits the reaction [the compound results in increased activity of CYP1A1 protein] (PMID 18493746)
- Reserpine inhibits the reaction [the compound results in increased activity of CYP1A1 protein] (PMID 18493746)
- Resveratrol inhibits the reaction [the compound promotes the reaction [ESR1 protein binds to CYP1A1 enhancer]] (PMID 20846786)
- Resveratrol inhibits the reaction [the compound results in increased activity of CYP1A1 protein] (PMID 11597580, 15142886, 20732341)
- Resveratrol inhibits the reaction [the compound results in increased expression of CYP1A1 mRNA] (PMID 11279601, 11368516, 11597580)
- Resveratrol inhibits the reaction [the compound results in increased expression of CYP1A1 protein] (PMID 10496962, 16985168)
- Rifampin inhibits the reaction [the compound results in increased activity of CYP1A1 protein] (PMID 18493746)
- RU 58668 inhibits the reaction [the compound results in increased activity of CYP1A1 protein] (PMID 18493746)
- salicylamide inhibits the reaction [the compound results in increased expression of CYP1A1 mRNA] (PMID 14729655)
- SIN3A mutant form inhibits the reaction [the compound results in increased expression of CYP1A1 mRNA] (PMID 25305016)
- Skatole inhibits the reaction [the compound results in increased activity of CYP1A1 protein] (PMID 31201936)
- SMARCA4 protein affects the reaction [the compound results in increased expression of CYP1A1 mRNA] (PMID 18842620)
- Sodium Acetate promotes the reaction [the compound results in increased expression of CYP1A1 mRNA] (PMID 31621310)
- sodium arsenite inhibits the reaction [the compound results in increased activity of CYP1A1 protein] (PMID 20188822)
- sodium arsenite inhibits the reaction [the compound results in increased expression of and results in increased activity of CYP1A1 protein] (PMID 15630080, 28189647)
- sodium arsenite inhibits the reaction [the compound results in increased expression of CYP1A1 mRNA] (PMID 15630080, 16713074, 20188822)
- sodium arsenite inhibits the reaction [the compound results in increased expression of CYP1A1 protein] (PMID 20188822)
- sodium propionate promotes the reaction [the compound results in increased expression of CYP1A1 mRNA] (PMID 31621310)
- S-sulindac inhibits the reaction [the compound results in increased activity of CYP1A1 protein] (PMID 19276279)
- S-sulindac inhibits the reaction [the compound results in increased expression of CYP1A1 mRNA] (PMID 19276279)
- Staurosporine inhibits the reaction [the compound results in increased expression of CYP1A1 mRNA] (PMID 10696073, 15947024)
- T0901317 promotes the reaction [the compound results in increased expression of CYP1A1 mRNA] (PMID 21646728)
- Tacrine inhibits the reaction [the compound results in increased activity of CYP1A1 protein] (PMID 18493746)
- Tamoxifen inhibits the reaction [Estradiol inhibits the reaction [the compound results in increased activity of CYP1A1 protein]] (PMID 15157572)
- Tamoxifen inhibits the reaction [Estradiol inhibits the reaction [the compound results in increased expression of CYP1A1 mRNA]] (PMID 15157572)
- Tamoxifen inhibits the reaction [Zearalenone inhibits the reaction [the compound results in increased activity of CYP1A1 protein]] (PMID 15157572)
- Tamoxifen inhibits the reaction [Zearalenone inhibits the reaction [the compound results in increased expression of CYP1A1 mRNA]] (PMID 15157572)
- tangeretin inhibits the reaction [the compound results in increased expression of CYP1A1 mRNA] (PMID 17090139)
- tangeretin inhibits the reaction [the compound results in increased expression of CYP1A1 protein] (PMID 17090139)
- tebuconazole inhibits the reaction [the compound results in increased activity of CYP1A1 protein] (PMID 19070657)
- Testosterone inhibits the reaction [the compound results in increased activity of CYP1A1 protein] (PMID 10080920, 11281733, 18493746)
- Testosterone inhibits the reaction [the compound results in increased expression of CYP1A1 mRNA] (PMID 10080920)
- the compound affects the reaction [Cycloheximide affects the expression of CYP1A1 mRNA] (PMID 39580082)
- [the compound co-treated with 3,4,5,3',4'-pentachlorobiphenyl co-treated with 2,4,5,2',4',5'-hexachlorobiphenyl co-treated with perfluorooctane sulfonic acid co-treated with hexabromocyclododecane co-treated with 2,2',4,4'-tetrabromodiphenyl ether co-treated with tributyltin co-treated with methylmercuric chloride] results in increased expression of CYP1A1 mRNA (PMID 25765474)
- [the compound co-treated with 3,4,5,3',4'-pentachlorobiphenyl co-treated with 2,4,5,2',4',5'-hexachlorobiphenyl co-treated with perfluorooctane sulfonic acid] results in increased expression of CYP1A1 mRNA (PMID 25765474)
- [the compound co-treated with Cycloheximide] results in increased expression of CYP1A1 mRNA (PMID 19684285)
- [the compound co-treated with Estradiol] promotes the reaction [ESR1 protein binds to CYP1A1 enhancer] (PMID 22235307)
- [the compound co-treated with Estradiol] promotes the reaction [ESR1 protein binds to CYP1A1 promoter] (PMID 15964790)
- [the compound co-treated with Estradiol] results in increased expression of CYP1A1 mRNA (PMID 16327978)
- [the compound co-treated with IL1B protein] results in increased expression of CYP1A1 mRNA (PMID 23625689)
- [the compound co-treated with Oxygen deficiency] results in increased expression of CYP1A1 mRNA (PMID 18072750)
- [the compound co-treated with Oxygen deficiency] results in increased expression of CYP1A1 protein (PMID 18072750)
- [the compound co-treated with Rifampin] results in increased expression of CYP1A1 mRNA (PMID 29162470)
- the compound inhibits the reaction [DNMT1 protein binds to CYP1A1 promoter] (PMID 32986415)
- the compound inhibits the reaction [Estradiol promotes the reaction [DNMT1 protein binds to CYP1A1 promoter]] (PMID 32986415)
- the compound inhibits the reaction [Estradiol results in decreased expression of CYP1A1 mRNA] (PMID 28985473, 32986415)
- the compound inhibits the reaction [mono-(2-ethylhexyl)phthalate results in increased expression of CYP1A1 mRNA] (PMID 33027880)
- the compound inhibits the reaction [mono-(2-ethylhexyl)phthalate results in increased expression of CYP1A1 protein] (PMID 33027880)
- the compound promotes the reaction [CYP1A1 protein results in increased abundance of 2-Methoxyestradiol] (PMID 9706865)
- [the compound promotes the reaction [CYP1A1 protein results in increased metabolism of 9,10-Dimethyl-1,2-benzanthracene]] which results in increased chemical synthesis of 7,12-dimethylbenz(a)anthracene-3,4-dihydrodiol (PMID 9168260)
- the compound promotes the reaction [EP300 protein binds to CYP1A1 enhancer] (PMID 18842620)
- the compound promotes the reaction [EP300 protein binds to CYP1A1 promoter] (PMID 18842620, 21703235, 34403729)
- the compound promotes the reaction [ESR1 protein binds to CYP1A1 enhancer] (PMID 20846786)
- the compound promotes the reaction [ESR1 protein binds to CYP1A1 gene] (PMID 19574409)
- the compound promotes the reaction [ESR1 protein binds to CYP1A1 promoter] (PMID 15964790, 19460354)
- the compound promotes the reaction [IL4 protein results in increased expression of CYP1A1 protein] (PMID 15899923)
- the compound promotes the reaction [NCOA1 protein binds to CYP1A1 enhancer] (PMID 12024042, 18842620)
- the compound promotes the reaction [NCOA1 protein binds to CYP1A1 promoter] (PMID 18842620, 21703235)
- the compound promotes the reaction [NCOA2 protein binds to CYP1A1 enhancer] (PMID 12024042, 18842620)
- the compound promotes the reaction [NCOA2 protein binds to CYP1A1 promoter] (PMID 15964790, 18842620)
- the compound promotes the reaction [NCOA3 protein binds to CYP1A1 enhancer] (PMID 12024042)
- the compound promotes the reaction [NCOA3 protein binds to CYP1A1 promoter] (PMID 21703235)
- the compound promotes the reaction [NRIP1 protein binds to CYP1A1 promoter] (PMID 22071320)
- [the compound promotes the reaction [NRIP1 protein binds to CYP1A1 promoter]] which results in increased expression of CYP1A1 mRNA (PMID 22071320, 22071320)
- the compound promotes the reaction [SIN3A protein binds to CYP1A1 enhancer] (PMID 25305016)
- the compound promotes the reaction [SIN3A protein binds to CYP1A1 promoter] (PMID 25305016)
- the compound promotes the reaction [SMARCA4 protein binds to CYP1A1 enhancer] (PMID 18842620)
- the compound promotes the reaction [SMARCA4 protein binds to CYP1A1 promoter] (PMID 18842620)
- the compound promotes the reaction [trichostatin A results in increased expression of CYP1A1 mRNA] (PMID 37217010)
- [the compound results in increased activity of CYP1A1 protein] which results in increased abundance of Hydrogen Peroxide (PMID 15044633)
- [the compound results in increased activity of CYP1A1 protein] which results in increased expression of NQO1 mRNA (PMID 15044633)
- [the compound results in increased activity of CYP1A1 protein] which results in increased metabolism of Benzo(a)pyrene (PMID 16426572)
- the compound results in increased expression of and results in increased activity of CYP1A1 protein (PMID 12761348, 16426572, 17889500)
- Tetradecanoylphorbol Acetate affects the reaction [the compound results in increased activity of CYP1A1 protein] (PMID 8396892)
- Tetradecanoylphorbol Acetate affects the reaction [the compound results in increased expression of CYP1A1 mRNA] (PMID 8396892)
- Tetradecanoylphorbol Acetate inhibits the reaction [the compound promotes the reaction [CYP1A1 protein results in increased abundance of 2-Methoxyestradiol]] (PMID 9706865)
- Tetradecanoylphorbol Acetate inhibits the reaction [the compound results in increased activity of CYP1A1 protein] (PMID 9706865)
- Tetradecanoylphorbol Acetate inhibits the reaction [the compound results in increased expression of CYP1A1 mRNA] (PMID 11728381, 9706865)
- TGFB1 protein affects the reaction [the compound affects the expression of CYP1A1 mRNA] (PMID 31887333)
- TGFB1 protein inhibits the reaction [the compound results in increased activity of CYP1A1 protein] (PMID 9405238)
- TGFB1 protein inhibits the reaction [the compound results in increased expression of CYP1A1 mRNA] (PMID 11728381, 9145908, 9405238)
- TGFB1 protein promotes the reaction [Tetradecanoylphorbol Acetate inhibits the reaction [the compound results in increased expression of CYP1A1 mRNA]] (PMID 11728381)
- Thymol inhibits the reaction [the compound results in increased expression of CYP1A1 mRNA] (PMID 29191726)
- tin mesoporphyrin inhibits the reaction [Lead inhibits the reaction [the compound results in increased activity of CYP1A1 protein]] (PMID 22120038)
- tin mesoporphyrin inhibits the reaction [Mercuric Chloride inhibits the reaction [the compound results in increased activity of CYP1A1 protein]] (PMID 20837117)
- tin mesoporphyrin inhibits the reaction [sodium arsenite inhibits the reaction [the compound results in increased expression of CYP1A1 mRNA]] (PMID 20188822)
- TIPARP-AS1 promotes the reaction [TIPARP inhibits the reaction [the compound results in increased expression of CYP1A1 mRNA]] (PMID 29274782)
- TIPARP gene SNP affects the reaction [the compound results in increased expression of CYP1A1 mRNA] (PMID 25975270)
- TIPARP gene SNP affects the reaction [the compound results in increased expression of CYP1A1 protein] (PMID 25975270)
- TIPARP inhibits the reaction [the compound results in increased expression of CYP1A1 mRNA] (PMID 29274782)
- TIPARP mutant form promotes the reaction [the compound results in increased expression of CYP1A1 mRNA] (PMID 24806346)
- TIPARP protein inhibits the reaction [the compound results in increased expression of CYP1A1 mRNA] (PMID 25975270)
- [TNF protein co-treated with IFNG protein co-treated with IL1B protein] inhibits the reaction [the compound results in increased expression of CYP1A1 mRNA] (PMID 31776611)
- Tolcapone inhibits the reaction [the compound results in increased activity of CYP1A1 protein] (PMID 18493746)
- [Tretinoin co-treated with the compound] results in increased expression of CYP1A1 mRNA (PMID 21376804)
- Tretinoin inhibits the reaction [the compound results in increased expression of CYP1A1 mRNA] (PMID 15075337)
- Tretinoin promotes the reaction [the compound results in increased expression of CYP1A1 mRNA] (PMID 11368516)
- [trichostatin A co-treated with the compound] results in increased activity of CYP1A1 protein (PMID 27830268)
- trichostatin A promotes the reaction [the compound results in increased expression of CYP1A1 mRNA] (PMID 12927368, 37217010)
- triclocarban inhibits the reaction [the compound results in increased activity of CYP1A1 protein] (PMID 23524099)
- triclocarban inhibits the reaction [the compound results in increased expression of CYP1A1 mRNA] (PMID 23524099)
- Triiodothyronine affects the reaction [the compound results in increased expression of CYP1A1 mRNA] (PMID 28478156)
- Triiodothyronine inhibits the reaction [the compound results in increased expression of CYP1A1 protein] (PMID 28478156)
- trimethylarsine oxide promotes the reaction [the compound results in increased expression of and results in increased activity of CYP1A1 protein] (PMID 24161444)
- trimethylarsine oxide promotes the reaction [the compound results in increased expression of CYP1A1 mRNA] (PMID 24161444)
- U 0126 promotes the reaction [the compound results in increased expression of CYP1A1 mRNA] (PMID 15019843)
- Valproic Acid promotes the reaction [the compound results in increased expression of CYP1A1 mRNA] (PMID 21115105)

Compound: Tetrachlorodibenzodioxin (MeSH D013749)
